Relations of Homo sapiens indoxyl in HumanCyc, through Pathway Commons
These relations were computed from reaction records, so a cited paper may support only one of the underlying steps.

indoxyl is produced from 1H-indole.
indoxyl is used to produce Indigo dye; adenosine 3',5'-bismonophosphate(4-); indoxyl sulfate(1-).
indoxyl reacts with 3'-phosphonato-5'-adenylyl sulfate(4-).